EC 3.2.1.127: 1,6-alpha-L-fucosidase (BRENDA)
Reaction: Hydrolysis of (1->6)-linkages between alpha-L-fucose and N-acetyl-D-glucosamine in glycopeptides such as immunoglobulin G glycopeptide and fucosyl-asialo-agalacto-fetuin
Class: Hydrolases > Glycosylases > Glycosidases, i.e. enzymes that hydrolyse O- and S-glycosyl compounds
Synonyms: alpha-L fucosidase, alpha-L-fucosidase, FucA, fucosidase, 1,6-alpha-L-, Ss-alpha-fuc

Protein:
- Aspergillus niger, Saccharolobus solfataricus, Homo sapiens, Bos taurus [Yazawa 1986, Rosano 2004, Matsumoto 2009, Grass 2011]
- BFO_2737 (G8UMQ6); Tannerella forsythia, Tannerella forsythia ATCC 43037 [Megson 2015]
- tal (Q64R94); Bacteroides fragilis, Bacteroides fragilis NCTC 9343 [Tsai 2017]

Natural substrates and products:
- 4-nitrophenyl-alpha-L-fucopyranoside + H2O -> 4-nitrophenol + L-fucose; Homo sapiens [Matsumoto 2009]
- immunoglobulin G glycopeptide + H2O -> fragments of immunoglobuline G glycopeptide; Aspergillus niger [Yazawa 1986]

Substrates and products:
- alpha-1,2-, alpha-1,3- or alpha-1,4-alpha-L-fucosides are not cleaved, alpha-L-fucosyl asialo-fetuin is no substrate; Aspergillus niger [Yazawa 1986]
- the enzyme is a alpha(1,2)-fucosidase that also possesses alpha(1,6) specificity on small unbranched substrates. It is active on mucin after sialidase-catalyzed removal of terminal sialic acid residues and also removes fucose from blood group H. The alpha(1,3) and alpha(1,4) linkages are not cleaved on 3-fucosyllactose and the Lewis A trisaccharide, respectively. The enzyme is also inactive on the substrate alpha-L-Fuc-(1,4)-beta-D-Gal; Tannerella forsythia, Tannerella forsythia ATCC 43037 [Megson 2015]
- the enzyme is capable of hydrolyzing fucosidic linkages, especially the alpha-1,6-linkage from the N-linked Fuc-alpha-1,6-GlcNAc residue on glycoproteins. A complete removal of terminal alpha-1,3 and alpha-1,4-linked fucose from the GlcNAc residue linked to the alpha-1,3 or the alpha-1,6 mannose arm of the N-glycans by BfFucH is observed. Short glycans with fucose alpha-1,3/4-linked to GlcNAc (LNFP III, and LN FP II) have very little cleavage activity (less than 5%), whereas the alpha-1,2 linkage to the galacose residue (LNFP I) is cleaved efficiently. Among the Lewis (Le) blood group antigens, Lea, Leb, Lex, and Ley, and sialyl Lex (sLex), only Ley, which has an alpha-1,2-linked fucose on the galactose and an alpha-1,3 linkage to the GlcNAc, show a complete cleavage of the alpha-1,2 linkage, while Leb, which has an alpha-1,2-linked fucose on the galactose in addition to the alpha-1,4-linked fucose on the GlcNAc, shows no cleavage activity at all, suggesting that the alpha-1,4-, but not the alpha-1,3-linked fucose cand block the enzyme from cleaving the alpha-1,2-linked fucose on galactose. Lea and Lex, the glycans with the fucose residue linked to the GlcNAc residue that are hindered by a terminal galactose, show no digestion either. No digestion of sLex. Complete digestion of the alpha-1,2-linked fucose on Globo H, a glycan used as an epitope for the synthesis of an anticancer vaccine. The enzyme can specifically hydrolyze the core fucose linkage of N-linked glycans, especially with an appreciable digestion rate toward the N-glycans with terminal sialylation. The enzyme can also cleave the alpha-1,2-linked fucose on galactose and alpha-1,3/4-linked fucose on GlcNAc when the GlcNAc is not capped with galactose; Bacteroides fragilis, Bacteroides fragilis NCTC 9343 [Tsai 2017]
- 2'-fucosyl-N-acetyllactosamine + H2O -> alpha-L-fucose + ?; Tannerella forsythia, Tannerella forsythia ATCC 43037 [Megson 2015]
- 2-fucosyllactose + H2O -> alpha-L-fucose + lactose; Tannerella forsythia, Tannerella forsythia ATCC 43037 [Megson 2015]
- 4-nitrophenyl alpha-L-fucopyranoside + H2O -> 4-nitrophenol + alpha-L-fucopyranose; Tannerella forsythia [Megson 2015]
- 4-nitrophenyl alpha-L-fucopyranoside + H2O -> 4-nitrophenol + L-fucopyranose; Bacteroides fragilis, Bacteroides fragilis NCTC 9343 [Tsai 2017]
- 4-nitrophenyl-alpha-L-fucopyranoside + H2O -> 4-nitrophenol + L-fucose (substrate incubated with plasma sample of breast cancer patients treated with anti-cancer monoclonal antibody trastuzumbal); Homo sapiens [Matsumoto 2009]
- alpha-1,6-fucosyl asialo-agalacto-fetuin + H2O -> alpha-L-fucose + asialo-agalacto-fetuin; Aspergillus niger [Yazawa 1986]
- alpha-L-Fuc-(1->6)-beta-D-GlcNAc + H2O -> alpha-L-fucose + N-acetyl-D-glucosamine; Tannerella forsythia [Megson 2015]
- alpha-L-fucosyl asialo-agalacto-fetuin + H2O -> alpha-L-fucose + asialo-agalacto-fetuin; Aspergillus niger [Yazawa 1986]
- immunglobulin G glycopeptide + H2O -> ? (good substrate); Bos taurus [Grass 2011]
- immunoglobulin G glycopeptide + H2O -> fragments of immunoglobuline G glycopeptide (product: alpha-1,6-fucosyl linkage is cleaved); Aspergillus niger [Yazawa 1986]

Inhibitors (-):
- Cu2+; Bacteroides fragilis [Tsai 2017]
- deoxyfuconojirimycin (competitive); Tannerella forsythia [Megson 2015]
- fucose (competitive); Tannerella forsythia [Megson 2015]
- Ni2+; Bacteroides fragilis [Tsai 2017]
- Zn2+; Bacteroides fragilis [Tsai 2017]

KM:
- 0.00000277 mM for alpha-L-fucosyl asialo-agalacto-fetuin; Aspergillus niger [Yazawa 1986]
- 0.437 mM for 4-nitrophenyl alpha-L-fucopyranoside (pH 7.0, 37°C); Bacteroides fragilis [Tsai 2017]
- 0.67 mM for 4-nitrophenyl alpha-L-fucopyranoside (22°C, pH 9.0); Tannerella forsythia [Megson 2015]

kcat:
- 183.8 s-1 for 4-nitrophenyl alpha-L-fucopyranoside (pH 7.0, 37°C); Bacteroides fragilis [Tsai 2017]

kcat/KM:
- 420 mM-1 s-1 for 4-nitrophenyl alpha-L-fucopyranoside (pH 7.0, 37°C); Bacteroides fragilis [Tsai 2017]

Specific activity:
- 5.5 micromol/min/l, progressive disease group; Homo sapiens [Matsumoto 2009]
- 5.9 micromol/min/l, nonresponders to trastuzumab; Homo sapiens [Matsumoto 2009]
- 6.1 micromol/min/l, spectrophotometer citrate buffer pH 4.5, 3 h incubation at 37 degree Celsius, optical density at 405 nm, average over all patient; Homo sapiens [Matsumoto 2009]
- 6.3 micromol/min/l, non-progressive disease group; Homo sapiens [Matsumoto 2009]
- 7.2 micromol/min/l, responders to trastuzumab; Homo sapiens [Matsumoto 2009]
- 0.000000606 µmol/min/mg; Aspergillus niger [Yazawa 1986]

Function:
- physiological function (the biological role of the enzyme in the metabolism of short oligosaccharides in the periplasm, thereby indirectly contributing to the virulence of this organism); Tannerella forsythia [Megson 2015]

Localisation:
- following knock-out of the Tffuc1 gene and analyzing biofilm formation and cell invasion/adhesion of the mutant in comparison to the wild-type, it is most likely that the enzyme does not act extracellularly; Tannerella forsythia [Megson 2015]
- cytoplasm; Homo sapiens [Matsumoto 2009]
- lysosome; Saccharolobus solfataricus [Rosano 2004]

Source tissue:
- breast cancer cell; Homo sapiens [Matsumoto 2009]
- kidney; Bos taurus [Grass 2011]

Subunits:
- nonamer (9 * 57000, SDS-PAGE, crystal structure); Saccharolobus solfataricus [Rosano 2004]

Molecular weight:
- 180000 Da (gel filtration); Aspergillus niger [Yazawa 1986]
- 508000 Da (gel filtration); Saccharolobus solfataricus [Rosano 2004]
- 51000 Da; Tannerella forsythia [Megson 2015]
- 57000 Da (9 * 57000, SDS-PAGE, crystal structure); Saccharolobus solfataricus [Rosano 2004]
- 57390 Da (monomer, calculated from amino acid sequence); Saccharolobus solfataricus [Rosano 2004]

pH optimum:
- 4.5; Aspergillus niger [Yazawa 1986]
- 7-7.5; Bacteroides fragilis [Tsai 2017]
- 9; Tannerella forsythia [Megson 2015]

pH range:
- 4.5-9 (pH 4.5: about 35% of maximal activity, pH 9.0: about 35% of maximal activity); Bacteroides fragilis [Tsai 2017]
- 8-10.2 (pH 8.0: about 70% of maximal activity, pH 10.2: about 40% of maximal activity); Tannerella forsythia [Megson 2015]

Temperature optimum:
- 37 °C (assay at); Aspergillus niger [Yazawa 1986]
- 60 °C; Bacteroides fragilis [Tsai 2017]

Cloning:
- expressed in Escherichia coli from the CAZy database; Bacteroides fragilis [Tsai 2017]
- expression in Escherichia coli BL21(DE3); Saccharolobus solfataricus [Rosano 2004]

Purification:
- partial, 156fold; Aspergillus niger [Yazawa 1986]

Application:
- analysis (the enzyme is potentially useful for glycan sequencing and analysis of more complex glycoconjugates); Bacteroides fragilis [Tsai 2017]
- medicine (progression-free survival significantly longer in high FUCA activity group than in low FUCA activity group, not correlated to clinical response to trastuzumab but maybe useful as biomarker for predicting progression-free survival for trastuzumab treatment); Homo sapiens [Matsumoto 2009]
- medicine (using BfFucH coupled with endoglycosidases and the emerging glycosynthases allows glycoengineering of IgG antibodies to provide homogeneous glycoforms with well-defined glycan structures and optimal effector function); Bacteroides fragilis [Tsai 2017]

Names used:
- alpha-L fucosidase; Homo sapiens [Matsumoto 2009]
- alpha-L-fucosidase; Saccharolobus solfataricus, Bos taurus [Rosano 2004, Grass 2011]
- BfFucH; Bacteroides fragilis [Tsai 2017]
- bfo_2737; Tannerella forsythia [Megson 2015]
- FucA; Homo sapiens [Matsumoto 2009]
- Ss-alpha-fuc; Saccharolobus solfataricus [Rosano 2004]
- TfFuc1; Tannerella forsythia [Megson 2015]

References:
[Yazawa 1986] Yazawa, S.; Madiyalakan, R.; Chawda, R.P.; Matta, K.L. alpha-L-Fucosidase from Aspergillus niger: demonstration of a novel alpha-L-(1--6)-fucosidase acting on glycopeptides (1986), Biochem. Biophys. Res. Commun., 136, 563-569.
[Rosano 2004] Rosano, C.; Zuccotti, S.; Cobucci-Ponzano, B.; Mazzone, M.; Rossi, M.; Moracci, M.; Petoukhov, M.V.; Svergun, D.I.; Bolognesi, M. Structural characterization of the nonameric assembly of an Archaeal alpha-L-fucosidase by synchroton small angle X-ray scattering (2004), Biochem. Biophys. Res. Commun., 320, 176-182.
[Matsumoto 2009] Matsumoto, K.; Shimizu, C.; Arao, T.; Andoh, M.; Katsumata, N.; Kohno, T.; Yonemori, K.; Koizumi, F.; Yokote, H.; Aogi, K.; Tamura, K.; Nishio, K.; Fujiwara, Y. Identification of predictive biomarkers for response to trastuzumab using plasma FUCA activity and N-glycan identified by MALDI-TOF-MS (2009), J. Proteome Res., 8, 457-462.
[Grass 2011] Grass, J.; Pabst, M.; Kolarich, D.; Poeltl, G.; Leonard, R.; Brecker, L.; Altmann, F. Discovery and structural characterization of fucosylated oligomannosidic N-glycans in mushrooms (2011), J. Biol. Chem., 286, 5977-5984.
[Tsai 2017] Tsai, T.I.; Li, S.T.; Liu, C.P.; Chen, K.Y.; Shivatare, S.S.; Lin, C.W.; Liao, S.F.; Lin, C.W.; Hsu, T.L.; Wu, Y.T.; Tsai, M.H.; Lai, M.Y.; Lin, N.H.; Wu, C.Y.; Wong, C.H. An effective bacterial fucosidase for glycoprotein remodeling (2017), ACS Chem. Biol., 12, 63-72 .
[Megson 2015] Megson, Z.A.; Koerdt, A.; Schuster, H.; Ludwig, R.; Janesch, B.; Frey, A.; Naylor, K.; Wilson, I.B.; Stafford, G.P.; Messner, P.; Schaeffer, C. Characterization of an alpha-L-fucosidase from the periodontal pathogen Tannerella forsythia (2015), Virulence, 6, 282-292 .